Relations of Homo sapiens SCEL-AS1 in Comparative Toxicogenomics Database, through Pathway Commons

SCEL-AS1 is affected by Lactic Acid [PMID 30851411]; gold molecular entity [PMID 34973136]; propofol [PMID 35238236]; sodium arsenite [PMID 34032870].